Pathway: 5-phospho-alpha-D-ribose 1-diphosphate biosynthesis
Organism: Porphyromonas gingivalis (strain ATCC BAA-308 / W83)

Class: Metabolic intermediate biosynthesis

Sub-pathway: 5-phospho-alpha-D-ribose 1-diphosphate from D-ribose 5-phosphate (route I)
Step 1 of 1: Ribose-phosphate pyrophosphokinase, gene prs (PG_2097), UniProt Q7MT83, EC 2.7.6.1
  D-ribose 5-phosphate + ATP = 5-phospho-alpha-D-ribose 1-diphosphate + AMP + H(+) [RHEA:15609]
  Cofactors: Mg(2+)
  Location: Cytoplasm
  Function: Involved in the biosynthesis of the central metabolite phospho-alpha-D-ribosyl-1-pyrophosphate (PRPP) via the transfer of pyrophosphoryl group from ATP to 1-hydroxyl of ribose-5-phosphate (Rib-5-P).
  Evidence for the pathway: by sequence model
